RHEA:16813: kynureninase

Enzyme classification: EC 3.7.1.3, kynureninase
Equation: L-kynurenine + H2O = anthranilate + L-alanine + H(+)
Left side:
- L-kynurenine [L-kynurenine zwitterion]: CHEBI:57959; formula C10H12N2O3, charge 0; SMILES Nc1ccccc1C(=O)C[C@H]([NH3+])C(=O)[O-]
- H2O [water]: CHEBI:15377; formula H2O, charge 0; SMILES O
Right side:
- anthranilate: CHEBI:16567; formula C7H6NO2, charge -1; SMILES Nc1ccccc1C(=O)[O-]
- L-alanine [L-alanine zwitterion]: CHEBI:57972; formula C3H7NO2, charge 0; SMILES C[C@H]([NH3+])C(=O)[O-]
- H(+) [hydron]: CHEBI:15378; formula H, charge 1; SMILES [H+]
Reaction SMILES (left to right): NC1=CC=CC=C1C(=O)C[C@H]([NH3+])C(=O)[O-].[H]O[H]>>NC1=C(C(=O)[O-])C=CC=C1.C[C@H]([NH3+])C(=O)[O-].[H+]
Status: approved, chemically balanced.
Gene Ontology function: GO:0030429 kynureninase activity
Cross-references: MetaCyc KYNURENINASE-RXN; KEGG R00987

Enzymes curated in Swiss-Prot (83 proteins, 72 organisms):
- Homo sapiens (Human): KYNU, Kynureninase (Q16719; experimental; PMID:11985583, PMID:17300176, PMID:8706755, PMID:9180257)
- Pseudomonas fluorescens: kynU, Kynureninase (P83788; experimental; PMID:14756555)
- Rattus norvegicus (Rat): Kynu, Kynureninase (P70712; experimental; PMID:9180257)
- Aspergillus clavatus (strain ATCC 1007 / CBS 513.65 / DSM 816 / NCTC 3887 / NRRL 1 / QM 1276 / 107): bna5-1, Kynureninase 1 (A1C688; by sequence model); bna5-2, Kynureninase 2 (A1CHT0; by sequence model)
- Aspergillus fischeri (strain ATCC 1020 / DSM 3700 / CBS 544.65 / FGSC A1164 / JCM 1740 / NRRL 181 / WB 181) (Neosartorya fischeri): bna5-2, Kynureninase 2 (A1CWY1; by sequence model); bna5-1, Kynureninase 1 (A1DGW4; by sequence model)
- Aspergillus fumigatus (strain ATCC MYA-4609 / CBS 101355 / FGSC A1100 / Af293) (Neosartorya fumigata): bna5-2, Kynureninase 2 (Q4WPN0; by sequence model); bna5-1, Kynureninase 1 (Q4X1D4; by sequence model)
- Aspergillus fumigatus (strain CBS 144.89 / FGSC A1163 / CEA10) (Neosartorya fumigata): bna5-1, Kynureninase 1 (B0XS72; by sequence model); bna5-2, Kynureninase 2 (B0Y6H2; by sequence model)
- Aspergillus nidulans (strain FGSC A4 / ATCC 38163 / CBS 112.46 / NRRL 194 / M139) (Emericella nidulans): bna5-1, Kynureninase 1 (Q5B0H8; by sequence model); bna5-2, Kynureninase 2 (Q5BC73; by sequence model)
- Aspergillus niger (strain ATCC MYA-4892 / CBS 513.88 / FGSC A1513): bna5-2, Kynureninase 2 (A2QJI5; by sequence model); bna5-1, Kynureninase 1 (A2R7T0; by sequence model)
- Aspergillus oryzae (strain ATCC 42149 / RIB 40) (Yellow koji mold): bna5-1, Kynureninase 1 (Q2U038; by sequence model); bna5-2, Kynureninase 2 (Q2UJE8; by sequence model)
- Aspergillus terreus (strain NIH 2624 / FGSC A1156): bna5-1, Kynureninase 1 (Q0CPB0; by sequence model); bna5-2, Kynureninase 2 (Q0CZX6; by sequence model)
- Bacillus anthracis: kynU, Kynureninase (Q81PP8; by sequence model)
- Bacillus cereus (strain ATCC 10987 / NRS 248): kynU, Kynureninase (Q736W3; by sequence model)
- Bacillus cereus (strain ATCC 14579 / DSM 31 / CCUG 7414 / JCM 2152 / NBRC 15305 / NCIMB 9373 / NCTC 2599 / NRRL B-3711): kynU, Kynureninase (Q81CK0; by sequence model)
- Bacillus cereus (strain ZK / E33L): kynU, Kynureninase (Q63AJ0; by sequence model)
- Bacillus cytotoxicus (strain DSM 22905 / CIP 110041 / 391-98 / NVH 391-98): kynU, Kynureninase (A7GPY3; by sequence model)
- Bacillus mycoides (strain KBAB4) (Bacillus weihenstephanensis): kynU, Kynureninase (A9VHP9; by sequence model)
- Bacillus thuringiensis (strain Al Hakam): kynU, Kynureninase (A0REX2; by sequence model)
- Bacillus thuringiensis subsp. konkukian (strain 97-27): kynU, Kynureninase (Q6HHX7; by sequence model)
- Botrytis cinerea (strain B05.10) (Noble rot fungus) (Botryotinia fuckeliana): bna5, Kynureninase (A6RSP5; by sequence model)
- Burkholderia mallei (strain ATCC 23344): kynU, Kynureninase (Q62M98; by sequence model)
- Burkholderia mallei (strain NCTC 10229): kynU, Kynureninase (A2S925; by sequence model)
- Burkholderia mallei (strain NCTC 10247): kynU, Kynureninase (A3MHE2; by sequence model)
- Burkholderia mallei (strain SAVP1): kynU, Kynureninase (A1V194; by sequence model)
- Burkholderia pseudomallei (strain 1106a): kynU, Kynureninase (A3NS56; by sequence model)
- Burkholderia pseudomallei (strain 1710b): kynU, Kynureninase (Q3JVD7; by sequence model)
- Burkholderia pseudomallei (strain 668): kynU, Kynureninase (A3N6H3; by sequence model)
- Burkholderia pseudomallei (strain K96243): kynU, Kynureninase (Q63WP4; by sequence model)
- Caenorhabditis briggsae: kynu-1, Kynureninase (A8XKT0; by sequence model)
- Caenorhabditis elegans: kynu-1, Kynureninase (Q18026; by sequence model)
- Candida albicans (strain SC5314 / ATCC MYA-2876) (Yeast): BNA5, Kynureninase (Q59QC4; by sequence model)
- Chaetomium globosum (strain ATCC 6205 / CBS 148.51 / DSM 1962 / NBRC 6347 / NRRL 1970) (Soil fungus): BNA5-2, Kynureninase 2 (Q2H7G2; by sequence model); BNA5-1, Kynureninase 1 (Q2H9P7; by sequence model)
- Christiangramia forsetii (strain DSM 17595 / CGMCC 1.15422 / KT0803) (Gramella forsetii): kynU, Kynureninase (A0M4Y1; by sequence model)
- Coccidioides immitis (strain RS) (Valley fever fungus): BNA5, Kynureninase (Q1DZA6; by sequence model)
- Cryptococcus deneoformans (strain B-3501A) (Cryptococcus neoformans var. neoformans serotype D): BNA5, Kynureninase (P0CO53; by sequence model)
- Cryptococcus deneoformans (strain JEC21 / ATCC MYA-565) (Cryptococcus neoformans var. neoformans serotype D): BNA5, Kynureninase (P0CO52; by sequence model)
- Debaryomyces hansenii (strain ATCC 36239 / CBS 767 / BCRC 21394 / JCM 1990 / NBRC 0083 / IGC 2968) (Yeast) (Torulaspora hansenii): BNA5, Kynureninase (Q6BI19; by sequence model)
- Deinococcus radiodurans (strain ATCC 13939 / DSM 20539 / JCM 16871 / CCUG 27074 / LMG 4051 / NBRC 15346 / NCIMB 9279 / VKM B-1422 / R1): kynU, Kynureninase (Q9RYH5; by sequence model)
- Dictyostelium discoideum (Social amoeba): kynu, Kynureninase (Q54Q04; by sequence model)
- Eremothecium gossypii (strain ATCC 10895 / CBS 109.51 / FGSC 9923 / NRRL Y-1056) (Yeast) (Ashbya gossypii): BNA5, Kynureninase (Q750P5; by sequence model)
- Exiguobacterium artemiae (strain DSM 17290 / CCUG 55495 / CIP 109462 / JCM 13490 / 255-15) (Exiguobacterium sibiricum): kynU, Kynureninase (B1YHD6; by sequence model)
- Flavobacterium johnsoniae (strain ATCC 17061 / DSM 2064 / JCM 8514 / BCRC 14874 / CCUG 350202 / NBRC 14942 / NCIMB 11054 / UW101) (Cytophaga johnsonae): kynU, Kynureninase (A5FMM4; by sequence model)
- Flavobacterium psychrophilum (strain ATCC 49511 / DSM 21280 / CIP 103535 / JIP02/86): kynU, Kynureninase (A6H1P7; by sequence model)
- Geobacillus thermodenitrificans (strain NG80-2): kynU, Kynureninase (A4IT57; by sequence model)
- Koribacter versatilis (strain Ellin345): kynU, Kynureninase (Q1ITW5; by sequence model)
- Lodderomyces elongisporus (strain ATCC 11503 / CBS 2605 / JCM 1781 / NBRC 1676 / NRRL YB-4239) (Yeast) (Saccharomyces elongisporus): BNA5, Kynureninase (A5DTF4; by sequence model)
- Meyerozyma guilliermondii (strain ATCC 6260 / CBS 566 / DSM 6381 / JCM 1539 / NBRC 10279 / NRRL Y-324) (Yeast) (Candida guilliermondii): BNA5, Kynureninase (A5DM91; by sequence model)
- Monosiga brevicollis (Choanoflagellate): kynu, Kynureninase (A9V3C0; by sequence model)
- Mus musculus (Mouse): Kynu, Kynureninase (Q9CXF0; by sequence model)
- Myxococcus xanthus (strain DK1622): kynU, Kynureninase (Q1DDU5; by sequence model)
- Nematostella vectensis (Starlet sea anemone): kynu, Kynureninase (A7SCH8; by sequence model)
- Neurospora crassa (strain ATCC 24698 / 74-OR23-1A / CBS 708.71 / DSM 1257 / FGSC 987): kyn-2, Kynureninase 2 (Q7RXY2; by sequence model); kyn-1, Kynureninase 1 (Q7S332; by sequence model)
- Parastagonospora nodorum (strain SN15 / ATCC MYA-4574 / FGSC 10173) (Glume blotch fungus) (Phaeosphaeria nodorum): BNA5-1, Kynureninase 1 (Q0UIN2; by sequence model); BNA5-2, Kynureninase 2 (Q0UZK0; by sequence model)
- Pyricularia oryzae (strain 70-15 / ATCC MYA-4617 / FGSC 8958) (Rice blast fungus) (Magnaporthe oryzae): BNA5, Kynureninase (A4UBV5; by sequence model)
- Saccharomyces cerevisiae (strain ATCC 204508 / S288c) (Baker's yeast): BNA5, Kynureninase (Q05979; by sequence model)
- Salinispora tropica (strain ATCC BAA-916 / DSM 44818 / JCM 13857 / NBRC 105044 / CNB-440): kynU, Kynureninase (A4XAL2; by sequence model)
- Scheffersomyces stipitis (strain ATCC 58785 / CBS 6054 / NBRC 10063 / NRRL Y-11545) (Yeast) (Pichia stipitis): BNA5, Kynureninase (A3LQD7; by sequence model)
- Schistosoma japonicum (Blood fluke): SJCHGC00887, Kynureninase (Q5DGJ1; by sequence model)
- Sclerotinia sclerotiorum (strain ATCC 18683 / 1980 / Ss-1) (White mold) (Whetzelinia sclerotiorum): bna5, Kynureninase (A7ESB8; by sequence model)
- Shewanella woodyi (strain ATCC 51908 / MS32): kynU, Kynureninase (B1KJM4; by sequence model)
- Shouchella clausii (strain KSM-K16) (Alkalihalobacillus clausii): kynU, Kynureninase (Q5WKB5; by sequence model)
- Stenotrophomonas maltophilia (strain K279a): kynU, Kynureninase (B2FL97; by sequence model)
- Vanderwaltozyma polyspora (strain ATCC 22028 / DSM 70294 / BCRC 21397 / CBS 2163 / NBRC 10782 / NRRL Y-8283 / UCD 57-17) (Kluyveromyces polysporus): BNA5, Kynureninase (A7TR79; by sequence model)
- Xanthomonas campestris pv. campestris (strain 8004): kynU, Kynureninase (Q4UT93; by sequence model)
- Xanthomonas campestris pv. campestris (strain ATCC 33913 / DSM 3586 / NCPPB 528 / LMG 568 / P 25): kynU, Kynureninase (Q8PAD2; by sequence model)
- Xanthomonas campestris pv. campestris (strain B100): kynU, Kynureninase (B0RUZ9; by sequence model)
- Xanthomonas citri pv. citri (strain 306): kynU, Kynureninase (Q8PM33; by sequence model)
- Xanthomonas euvesicatoria pv. vesicatoria (strain 85-10) (Xanthomonas campestris pv. vesicatoria): kynU, Kynureninase (Q3BV40; by sequence model)
- Xanthomonas oryzae pv. oryzae (strain KACC10331 / KXO85): kynU, Kynureninase (Q5H039; by sequence model)
- Xanthomonas oryzae pv. oryzae (strain MAFF 311018): kynU, Kynureninase (Q2P317; by sequence model)
- Xanthomonas oryzae pv. oryzae (strain PXO99A): kynU, Kynureninase (B2SIT8; by sequence model)
- Yarrowia lipolytica (strain CLIB 122 / E 150) (Yeast) (Candida lipolytica): BNA5, Kynureninase (Q6CDM0; by sequence model)

Literature: PMID:14756555
